A KEGG ortholog group

The ortholog described above: Poxviridae mRNA-capping enzyme regulatory subunit
KEGG ortholog K25992
Symbol: D12L
